Regulated entity: SLCO1B3
Type: protein
Organism: Homo sapiens
Identifier: Q9NPD5
Protein name: Solute carrier organic anion transporter family member 1B3

Curated causal relations that act on it:
1. CEBPG (CCAAT/enhancer-binding protein gamma) increases the expression of SLCO1B3 by transcriptional regulation.
  Evidence (PMID 15322262): Taken together, these findings suggest that the LPS-induced down-regulation of Oatp4 is likely due to reduction in the binding of HNF1alpha, C/EBP, HNF3, and RXR:RAR to the Oatp4 promoter.
2. HNF1A (Hepatocyte nuclear factor 1-alpha) increases the expression of SLCO1B3 by transcriptional regulation.
  Evidence (PMID 16741617): Farnesoid X receptor, hepatocyte nuclear factors 1alpha and 3beta are essential for transcriptional activation of the liver-specific organic anion transporter-2 gene. This study demonstrated that the transcription of the LST-2 gene is regulated by three transcription factors, FXR, HNF1alpha, and HNF3beta.
3. RARA (Retinoic acid receptor alpha) increases the expression of SLCO1B3 by transcriptional regulation.
  Evidence (PMID 15322262): Taken together, these findings suggest that the LPS-induced down-regulation of Oatp4 is likely due to reduction in the binding of HNF1alpha, C/EBP, HNF3, and RXR:RAR to the Oatp4 promoter.
4. STAT5A (Signal transducer and activator of transcription 5A) increases the expression of SLCO1B3 by transcriptional regulation.
  Evidence (PMID 15840840): PRL enhanced the binding of Stat5a to the OATP1B3 promoter and DNA-protein binding was inhibited in competition assays by excess OATP1B3 and Stat5 consensus oligomers but not by mutant Stat5 oligomers. PRL and GH induction of Oatp1b2 and OATP1B3 promoter activity required cotransfection of Stat5a and PRLRL or GHR.
5. FOXA2 (Hepatocyte nuclear factor 3-beta) represses the expression of SLCO1B3 by transcriptional regulation (indirect).
  Evidence (PMID 14739090; Homo sapiens): The human organic anion transporting polypeptide 8 (SLCO1B3) gene is transcriptionally repressed by hepatocyte nuclear factor 3beta in hepatocellular carcinoma.